Cardiovascular Disease in Duchenne Muscular Dystrophy
Cardiovascular Disease in Duchenne Muscular Dystrophy. Taylor I. Schultz, et al. JACC Basic Transl Sci. 2022 Jun;7(6):608-625. PMC9270569, F1

Dystrophin Acts as a Molecular Scaffold and Influences Mechanisms of Calcium Handling in Cardiomyocytes(A) Dystrophin present: Cytosolic Ca2+ is regulated primarily by LTCC, SACs, and NCX. In normal excitation–contraction (E-C) coupling, small influx of Ca2+ through LTCCs stimulates Ca2+ release from the SR through RYR2. Ca2+ activates nNOS within the dystrophin complex in a calmodulin-dependent manner. NO subsequently further activates SR Ca2+ turnover through s-nitrosylation of RYR2, IP3, and SERCA2. NO also augments E-C coupling through production of cGMP, which also reduces cardiac afterload by stimulating vasodilation. Normal physiological stretch activates NOX-2–dependent ROS production, which increases Ca2+ influx through SACs. Phospholamban (PLN) negatively regulates SERCA2 and β-adrenergic activation leads to PLN phosphorylation and dissociation from SERCA2, with a resultant increase in SR Ca2+ reuptake. Dystrophin helps to stabilize the sarcolemmal membrane during repeated stretch–relaxation cycling. (B) Dystrophin absent: Sarcolemmal influx of Ca2+ increases through disruption of the normal function of LTCCs, NCX, SACs, and microtears in the membrane. Mislocalization of nNOS disrupts NO signaling, which reduces s-nitrosylation of the SR channels and contributes to SR Ca2+ leak. Increased cytosolic Ca2+ also actives CAMKII, PKC, and the purinergic signaling cascade, leading to further increase in intracellular Ca2+. Lower NO levels also reduce mitochondrial ATP production leading to increased ROS generation. Increased intracellular ROS, combined with mitochondrial energetics dysregulation and the high intracellular Ca2+, induce inflammatory, apoptotic, and necrotic pathway activation. The CamKII = calcium/calmodulin-dependent protein kinase II; cyt c = cytochrome c; IP3 = inositol triphosphate receptor; LTCC = L-type calcium channel; MCU = mitochondrial Ca2+ uniporter; mNCX = mitochondrial Na+-Ca2+ exchanger; NCX = Na+-Ca2+ exchanger; nNOS = neuronal nitric oxide synthase; NF-kB = nuclear factor kappa-light-chain-enhancer of activated B cells; NOX-2 = NADPH oxidase 2; P2X7 = P2X7 purinergic receptor; PKC = protein kinase C; PLC = phospholipase C; PLN = phospholamban; Px = pannexin channels; ROS = reactive oxygen species; RYR2 = ryanodine receptor type 2; SAC = stretch-activated channels; SERCA2 = sarco/endoplasmic reticulum Ca2+-ATPase 2; SR = sarcoplasmic reticulum; VGCC = voltage-gated Ca2+ channels.

Automatic matches of the figure's words to Homo sapiens gene names (unchecked): RYR2, PLN, MCU
Automatic matches of the figure's words to Mus musculus gene names (unchecked): Ryr2, tip, Pln, Mcu
